NIPA
Organism: Homo sapiens
Source: UniProt family, family

Members (6):
NIPA1, NIPA2, NIPAL1, NIPAL2, NIPAL3, NIPAL4